2-Oxo-4-phenylbutyric acid (cpd31035) in ModelSEED biochemistry

formula C10H9O3, charge -1, mass 178.063; SMILES O=C([O-])C(=O)CCc1ccccc1; InChIKey PPKAIMDMNWBOKN-UHFFFAOYSA-M

Synonyms: 2-Oxo-4-phenylbutanoate; 2-Oxo-4-phenylbutanoic acid; 2-oxo-4-phenylbutanoate; 2-oxo-4-phenylbutyrate

KEGG C20327; MetaCyc CPD-15326

Formed in:
- NAD + 3-Benzylmalic acid <=> NADH + CO2 + 2-Oxo-4-phenylbutyric acid (rxn40286)
- H+ + 2-benzyl-3-oxobutanedioate => CO2 + 2-Oxo-4-phenylbutyric acid (rxn42796)
- Pyruvate + L-Homophenylalanine <=> L-Alanine + 2-Oxo-4-phenylbutyric acid (rxn47411)
Consumed in:
- L-Amino acid + 2-Oxo-4-phenylbutyric acid <=> 2-Oxo acid + L-Homophenylalanine (rxn40287)